Relations of Homo sapiens UBE2Q2 in Comparative Toxicogenomics Database, through Pathway Commons
This database curates links between chemicals and genes. Its gene-to-gene pairs are inferred by rule, often only because both genes are linked to the same chemical, so the cited papers may not show a direct effect.

UBE2Q2 changes the state of CASP1 [PMID 18403674, 18604214, 23263486]; CCL2 [PMID 19158351, 23263486]; IL1B [PMID 18403674, 18604214, 21051542, 23263486, 36850003]; IL1RN [PMID 23263486, 36850003]; IL6 [PMID 23263486, 36850003]; PARP1 [PMID 23263486, 31152818]; PYCARD [PMID 23263486, 29960001]; TGFB1 [PMID 23263486, 27542954].
UBE2Q2 controls production of 7,9-dihydro-1H-purine-2,6,8(3H)-trione [PMID 23263486].
UBE2Q2 has its expression controlled by NOG [PMID 27188386]; PPARA [PMID 19710929].
UBE2Q2 has its state changed by ABCB1 [PMID 25728017, 28903495]; ALAD [PMID 16341691, 19515364, 20510440, 28903495, 30025905, 30081045]; ALDH2 [PMID 28212632, 28903495]; BACH1 [PMID 28903495, 36096218]; GCLM [PMID 25728017, 28903495]; GSTT1 [PMID 25728017, 28903495]; HECTD4 [PMID 28212632, 28903495]; MT2A [PMID 22005883, 28903495]; MYL2 [PMID 28212632, 28903495]; SLC11A2 [PMID 25483413, 28903495]; SLC4A7 [PMID 17687451, 28903495]; STIM1 [PMID 24953315, 28903495]; TRPC1 [PMID 24953315, 28903495]; VDR [PMID 19515364, 20692022, 23433214, 28903495].
UBE2Q2 is affected by (-)-epigallocatechin 3-gallate [PMID 22079256]; 3,3',4,4',5-pentachlorobiphenyl [PMID 23146750]; Lactic Acid [PMID 30851411]; N(alpha)-methyl-L-tryptophan [PMID 31054353]; aflatoxin B1 [PMID 20106945]; all-trans-retinoic acid [PMID 33167477]; antimycin A [PMID 33512557]; aristolochic acid A [PMID 33212167]; benzo[a]pyrene diol epoxide I [PMID 19150397]; cadmium atom [PMID 35301059]; crocidolite asbestos [PMID 29626692]; dicrotophos [PMID 28302478]; dorsomorphin [PMID 27188386]; doxorubicin [PMID 29803840]; fenpyroximate [PMID 33512557]; lead(0) [PMID 28903495]; leflunomide [PMID 28988120]; phenylmercury acetate [PMID 26272509, 27188386]; pirinixic acid [PMID 19710929]; potassium chromate [PMID 22079256]; quercetin [PMID 21632981]; sodium arsenite [PMID 34032870]; sunitinib [PMID 31533062]; tebufenpyrad [PMID 33512557]; trichostatin A [PMID 24935251, 26272509].
UBE2Q2 is affected by urethane [PMID 28818685]; valproic acid [PMID 25979313, 29154799].